# BRSK2
Type: protein
Organism: Homo sapiens
Identifier: Q8IWQ3
Protein name: Serine/threonine-protein kinase BRSK2

Targets:
- BRSK2 up-regulates PRKAA1 by phosphorylation at Thr183. PMID 21918180
- BRSK2 up-regulates the activity of WDR45 by phosphorylation. PMID 28561066